Ceacam1: innate immunity interactions
Curated in InnateDB. Organism: Mus musculus.

- Ceacam1 interacts with Ebf1 (physical association; Ceacam1 dna). electrophoretic mobility supershift assay, precursor B cell, bone marrow, PMID 17429843
- Ceacam1 interacts with Fas (physical association; Ceacam1 dna). anti bait coimmunoprecipitation, liver, PMID 16054098
- Ceacam1 interacts with Ptpn11 (physical association; Ceacam1 dna). anti bait coimmunoprecipitation, colonic adenocarcinoma cell line, PMID 9867848
- Ptpn12 interacts with Ceacam1 (physical association; Ceacam1 dna). anti bait coimmunoprecipitation, epithelial cell, embryonic kidney cell line, PMID 9867848